SBML model, repository marinaEM/Hipathia_IFN1_Renin-Angiotensin_analysis: 935


Species
- CoV_space_poly-br_merase_space_complex_complex_cell: symbol glyph5; levels 0-1
- CoV_space_poly-br_merase_space_complex_complex_double_space_membrane_space_vesicle_space_viral_space_factory: symbol glyph4; levels 0-1
- complex_complex_double_space_membrane_space_vesicle_space_viral_space_factory: symbol glyph6; levels 0-1
- Replication_space_transcription_space_complex_space__complex_double_space_membrane_space_vesicle_space_viral_space_factory: symbol glyph3; levels 0-1
- complex_complex_cell: symbol glyph8; levels 0-1
- Replication_space_transcription_space_complex_space__complex_double_space_membrane_space_vesicle_space_viral_space_factory: symbol glyph2; levels 0-1
- (+)gRNA_space_(including_space_ORF1a_space_ORF1b)_gene_double_space_membrane_space_vesicle_space_viral_space_factory: symbol glyph17; levels 0-1
- nsp13: symbol glyph34; levels 0-1
- (-)gRNA_space_(including_space_ORF1a_space_ORF1b)_gene: symbol glyph16; levels 0-1
- viral_space_accessory: symbol glyph19; levels 0-1
- nsp3: symbol glyph45; levels 0-1
- pp1a_double_space_membrane_space_vesicle_space_viral_space_factory: symbol glyph46; levels 0-1
- nsp5: symbol glyph67; levels 0-1
- structural_space_proteins: symbol glyph18; levels 0-1
- (+)sgRNA_space_(2-9)_gene: symbol glyph20; levels 0-1
- nsp9_double_space_membrane_space_vesicle_space_viral_space_factory: symbol glyph42; levels 0-1
- nsp8_space_(I): symbol glyph49; levels 0-1
- nsp15: symbol glyph52; levels 0-1
- nsp14: symbol glyph54; levels 0-1
- pp1ab_cell: symbol glyph40; levels 0-1
- nsp7: symbol glyph33; levels 0-1
- pp1ab_double_space_membrane_space_vesicle_space_viral_space_factory: symbol glyph53; levels 0-1
- nsp16: symbol glyph36; levels 0-1
- nsp11: symbol glyph66; levels 0-1
- nsp8_space_(II): symbol glyph50; levels 0-1
- nsp4: symbol glyph41; levels 0-1
- pp1a_cell: symbol glyph63; levels 0-1
- nsp9_cell: symbol glyph51; levels 0-1
- nsp6: symbol glyph56; levels 0-1
- nsp2: symbol glyph37; levels 0-1
- nsp10: symbol glyph61; levels 0-1
- nsp12: symbol glyph62; levels 0-1
- nsp1: symbol glyph39; levels 0-1
- (+)gRNA_space_(including_space_ORF1a_space_ORF1b)_gene_cell: symbol glyph13; levels 0-1; fixed

Logical rules
- CoV_space_poly-br_merase_space_complex_complex_cell: level 1 if glyph54 = 1 and glyph61 = 1 and glyph62 = 1; otherwise 0
   inputs: nsp14 (activates), nsp10 (activates), nsp12 (activates)
- CoV_space_poly-br_merase_space_complex_complex_double_space_membrane_space_vesicle_space_viral_space_factory: level 1 if glyph2 = 1; otherwise 0
   inputs: Replication_space_transcription_space_complex_space__complex_double_space_membrane_space_vesicle_space_viral_space_factory (glyph2) (activates)
- complex_complex_double_space_membrane_space_vesicle_space_viral_space_factory: level 1 if glyph2 = 1; otherwise 0
   inputs: Replication_space_transcription_space_complex_space__complex_double_space_membrane_space_vesicle_space_viral_space_factory (glyph2) (activates)
- Replication_space_transcription_space_complex_space__complex_double_space_membrane_space_vesicle_space_viral_space_factory (glyph3): level 1 if glyph5 = 1 and glyph51 = 1 and glyph8 = 1 and glyph13 = 1; otherwise 0
   inputs: CoV_space_poly-br_merase_space_complex_complex_cell (activates), nsp9_cell (activates), complex_complex_cell (activates), (+)gRNA_space_(including_space_ORF1a_space_ORF1b)_gene_cell (activates)
- complex_complex_cell: level 1 if glyph49 = 1 and glyph50 = 1 and glyph33 = 1; otherwise 0
   inputs: nsp8_space_(I) (activates), nsp8_space_(II) (activates), nsp7 (activates)
- Replication_space_transcription_space_complex_space__complex_double_space_membrane_space_vesicle_space_viral_space_factory (glyph2): level 1 if glyph3 = 1; otherwise 0
   inputs: Replication_space_transcription_space_complex_space__complex_double_space_membrane_space_vesicle_space_viral_space_factory (glyph3) (activates)
- (+)gRNA_space_(including_space_ORF1a_space_ORF1b)_gene_double_space_membrane_space_vesicle_space_viral_space_factory: level 1 if glyph2 = 1; otherwise 0
   inputs: Replication_space_transcription_space_complex_space__complex_double_space_membrane_space_vesicle_space_viral_space_factory (glyph2) (activates)
- nsp13: level 1 if glyph40 = 1; otherwise 0
   inputs: pp1ab_cell (activates)
- (-)gRNA_space_(including_space_ORF1a_space_ORF1b)_gene: level 1 if glyph2 = 1; otherwise 0
   inputs: Replication_space_transcription_space_complex_space__complex_double_space_membrane_space_vesicle_space_viral_space_factory (glyph2) (activates)
- viral_space_accessory: level 1 if glyph20 = 1; otherwise 0
   inputs: (+)sgRNA_space_(2-9)_gene (activates)
- nsp3: level 1 if glyph63 = 1; otherwise 0
   inputs: pp1a_cell (activates)
- pp1a_double_space_membrane_space_vesicle_space_viral_space_factory: level 1 if glyph17 = 1; otherwise 0
   inputs: (+)gRNA_space_(including_space_ORF1a_space_ORF1b)_gene_double_space_membrane_space_vesicle_space_viral_space_factory (activates)
- nsp5: level 1 if glyph63 = 1; otherwise 0
   inputs: pp1a_cell (activates)
- structural_space_proteins: level 1 if glyph20 = 1; otherwise 0
   inputs: (+)sgRNA_space_(2-9)_gene (activates)
- (+)sgRNA_space_(2-9)_gene: level 1 if glyph3 = 1; otherwise 0
   inputs: Replication_space_transcription_space_complex_space__complex_double_space_membrane_space_vesicle_space_viral_space_factory (glyph3) (activates)
- nsp9_double_space_membrane_space_vesicle_space_viral_space_factory: level 1 if glyph2 = 1; otherwise 0
   inputs: Replication_space_transcription_space_complex_space__complex_double_space_membrane_space_vesicle_space_viral_space_factory (glyph2) (activates)
- nsp8_space_(I): level 1 if glyph63 = 1; otherwise 0
   inputs: pp1a_cell (activates)
- nsp15: level 1 if glyph40 = 1; otherwise 0
   inputs: pp1ab_cell (activates)
- nsp14: level 1 if glyph40 = 1; otherwise 0
   inputs: pp1ab_cell (activates)
- pp1ab_cell: level 1 if glyph13 = 1; otherwise 0
   inputs: (+)gRNA_space_(including_space_ORF1a_space_ORF1b)_gene_cell (activates)
- nsp7: level 1 if glyph63 = 1; otherwise 0
   inputs: pp1a_cell (activates)
- pp1ab_double_space_membrane_space_vesicle_space_viral_space_factory: level 1 if glyph17 = 1; otherwise 0
   inputs: (+)gRNA_space_(including_space_ORF1a_space_ORF1b)_gene_double_space_membrane_space_vesicle_space_viral_space_factory (activates)
- nsp16: level 1 if glyph40 = 1; otherwise 0
   inputs: pp1ab_cell (activates)
- nsp11: level 1 if glyph63 = 1; otherwise 0
   inputs: pp1a_cell (activates)
- nsp8_space_(II): level 1 if glyph63 = 1; otherwise 0
   inputs: pp1a_cell (activates)
- nsp4: level 1 if glyph63 = 1; otherwise 0
   inputs: pp1a_cell (activates)
- pp1a_cell: level 1 if glyph13 = 1; otherwise 0
   inputs: (+)gRNA_space_(including_space_ORF1a_space_ORF1b)_gene_cell (activates)
- nsp9_cell: level 1 if glyph63 = 1; otherwise 0
   inputs: pp1a_cell (activates)
- nsp6: level 1 if glyph63 = 1; otherwise 0
   inputs: pp1a_cell (activates)
- nsp2: level 1 if glyph63 = 1; otherwise 0
   inputs: pp1a_cell (activates)
- nsp10: level 1 if glyph63 = 1; otherwise 0
   inputs: pp1a_cell (activates)
- nsp12: level 1 if glyph40 = 1; otherwise 0
   inputs: pp1ab_cell (activates)
- nsp1: level 1 if glyph63 = 1; otherwise 0
   inputs: pp1a_cell (activates)